5-deoxystrigol biosynthesis (MetaCyc pathway; reactions matched in BKMS-react)

- beta-carotene isomerase (EC 5.2.1.14) [Arabidopsis thaliana D27]: all-trans-beta-carotene = 9-cis-beta-carotene
   note: natural substrates
   ids: MetaCyc RXN-13641; BRENDA BR50343
- no enzyme assigned: carlactone + dioxygen + oxidized electron carrier = carlactone carboxylate + reduced two electron carrier + H+
   note: natural substrates, generic
   ids: MetaCyc RXN-13644
- no enzyme assigned: carlactone carboxylate + oxidized electron carrier + H+ = (+)-5-deoxystrigol + reduced two electron carrier
   note: natural substrates, generic
   ids: MetaCyc RXN-13645
- 9-cis-beta-carotene 9',10'-cleaving dioxygenase (EC 1.13.11.68) [Arabidopsis thaliana CCD7]; carotenoid-9',10'-cleaving dioxygenase (EC 1.13.11.71) [Homo sapiens BCO2; Mus musculus Bco2]: 9-cis-beta-carotene + O2 = 9-cis-10'-apo-beta-carotenal + beta-ionone
   note: natural substrates
   ids: MetaCyc RXN-13642; BRENDA BR50251
- carlactone synthase (EC 1.13.11.69) [Arabidopsis thaliana CCD8]: 9-cis-10'-apo-beta-carotenal + 2 O2 = carlactone + (2E,4E,6E)-7-hydroxy-4-methylhepta-2,4,6-trienal
   note: natural substrates
   ids: MetaCyc RXN-13643; BRENDA BR50252
Gene names in square brackets are Swiss-Prot proteins with that EC number.